MFS;SLC;SLC46
Organism: Homo sapiens
Source: Almen2009, classes

Members (3):
SLC46A1, SLC46A2, SLC46A3